Protein kinase C beta type (gene PRKCB, UniProt P05126, HMDBP12134); also called PKC-B, PKC-beta

Organism: Bos taurus
EC: 2.7.11.13
Specific function: Calcium-activated, phospholipid- and diacylglycerol (DAG)-dependent serine/threonine-protein kinase involved in various cellular processes such as regulation of the B-cell receptor (BCR) signalosome, oxidative stress-induced apoptosis, androgen receptor-dependent transcription regulation, insulin signaling and endothelial cells proliferation. Plays a key role in B-cell activation by regulating BCR-induced NF-kappa-B activation. Mediates the activation of the canonical NF-kappa-B pathway (NFKB1) by direct phosphorylation of CARD11/CARMA1 at 'Ser-559', 'Ser-644' and 'Ser-652'. Phosphorylation induces CARD11/CARMA1 association with lipid rafts and recruitment of the BCL10-MALT1 complex as well as MAP3K7/TAK1, which then activates IKK complex, resulting in nuclear translocation and activation of NFKB1. Plays a direct role in the negative feedback regulation of the BCR signaling, by down-modulating BTK function via direct phosphorylation of BTK at 'Ser-180', which results in the alteration of BTK plasma membrane localization and in turn inhibition of BTK activity. Involved in apoptosis following oxidative damage: in case of oxidative conditions, specifically phosphorylates 'Ser-36' of isoform p66Shc of SHC1, leading to mitochondrial accumulation of p66Shc, where p66Shc acts as a reactive oxygen species producer. Acts as a coactivator of androgen receptor (ANDR)-dependent transcription, by being recruited to ANDR target genes and specifically mediating phosphorylation of 'Thr-6' of histone H3 (H3T6ph), a specific tag for epigenetic transcriptional activation that prevents demethylation of histone H3 'Lys-4' (H3K4me) by LSD1/KDM1A. In insulin signaling, may function downstream of IRS1 in muscle cells and mediate insulin-dependent DNA synthesis through the RAF1-MAPK/ERK signaling cascade. Participates in the regulation of glucose transport in adipocytes by negatively modulating the insulin-stimulated translocation of the glucose transporter SLC2A4/GLUT4. Phosphorylates SLC2A1/GLUT1, promoting glucose uptake by SLC2A1/GLUT1. Under high glucose in pancreatic beta-cells, is probably involved in the inhibition of the insulin gene transcription, via regulation of MYC expression. In endothelial cells, activation of PRKCB induces increased phosphorylation of RB1, increased VEGFA-induced cell proliferation, and inhibits PI3K/AKT-dependent nitric oxide synthase (NOS3/eNOS) regulation by insulin, which causes endothelial dysfunction. Also involved in triglyceride homeostasis. Phosphorylates ATF2 which promotes cooperation between ATF2 and JUN, activating transcription (By similarity).
Domains: C2 (PF00168), C1_1 (PF00130), Pkinase (PF00069), Pkinase_C (PF00433)

Pathways:
African trypanosomiasis (map05143); AGE-RAGE signaling pathway in diabetic complications (map04933); Aldosterone synthesis and secretion (map04925); Aldosterone-regulated sodium reabsorption (map04960); Amoebiasis (map05146); Amphetamine addiction (map05031); B cell receptor signaling pathway (map04662); Calcium signaling pathway (map04020); Carbohydrate digestion and absorption (map04973); Chemical carcinogenesis - receptor activation (map05207); Chemokine signaling pathway (map04062); Choline metabolism in cancer (map05231); Cholinergic synapse (map04725); Circadian entrainment (map04713); Coronavirus disease - COVID-19 (map05171); Diabetic cardiomyopathy (map05415); Dopaminergic synapse (map04728); EGFR tyrosine kinase inhibitor resistance (map01521); Endocrine and other factor-regulated calcium reabsorption (map04961); ErbB signaling pathway (map04012); Fc gamma R-mediated phagocytosis (map04666); Focal adhesion (map04510); GABAergic synapse (map04727); Gap junction (map04540); Gastric acid secretion (map04971); Glioma (map05214); Glutamatergic synapse (map04724); GnRH secretion (map04929); GnRH signaling pathway (map04912); Growth hormone synthesis, secretion and action (map04935); Hepatitis B (map05161); Hepatocellular carcinoma (map05225); HIF-1 signaling pathway (map04066); Human cytomegalovirus infection (map05163); Human immunodeficiency virus 1 infection (map05170); Inflammatory mediator regulation of TRP channels (map04750); Influenza A (map05164); Insulin resistance (map04931); Insulin secretion (map04911); Leishmaniasis (map05140); Leukocyte transendothelial migration (map04670); Long-term depression (map04730); Long-term potentiation (map04720); MAPK signaling pathway (map04010); Melanogenesis (map04916); MicroRNAs in cancer (map05206); Morphine addiction (map05032); mTOR signaling pathway (map04150); Natural killer cell mediated cytotoxicity (map04650); Neutrophil extracellular trap formation (map04613); NF-kappa B signaling pathway (map04064); Non-small cell lung cancer (map05223); Oxytocin signaling pathway (map04921); Pancreatic secretion (map04972); Parathyroid hormone synthesis, secretion and action (map04928); Pathways of neurodegeneration - multiple diseases (map05022); Phosphatidylinositol signaling system (map04070); Proteoglycans in cancer (map05205); Rap1 signaling pathway (map04015); Ras signaling pathway (map04014); Retrograde endocannabinoid signaling (map04723); Salivary secretion (map04970); Serotonergic synapse (map04726); Sphingolipid signaling pathway (map04071); Spinocerebellar ataxia (map05017); Thyroid hormone signaling pathway (map04919); Thyroid hormone synthesis (map04918); Vascular smooth muscle contraction (map04270); VEGF signaling pathway (map04370); Wnt signaling pathway (map04310)

Associated metabolites:
Diacylglycerol

Gene Ontology:
Biological process: intracellular signal transduction; apoptotic process; cellular calcium ion homeostasis; positive regulation of I-kappaB kinase/NF-kappaB cascade; positive regulation of NF-kappaB transcription factor activity; B cell receptor signaling pathway; positive regulation of angiogenesis; regulation of transcription from RNA polymerase II promoter; calcium ion transport; negative regulation of insulin receptor signaling pathway; regulation of glucose transport; negative regulation of glucose transport; peptidyl-serine phosphorylation; adaptive immune response; B cell activation; cellular response to carbohydrate stimulus; histone H3-T6 phosphorylation; positive regulation of B cell receptor signaling pathway; positive regulation of vascular endothelial growth factor receptor signaling pathway; presynaptic modulation of chemical synaptic transmission; regulation of synaptic vesicle exocytosis
Cellular component: plasma membrane; nucleus; nucleoplasm; calyx of Held; presynaptic cytosol; spectrin
Molecular function: ATP binding; zinc ion binding; chromatin binding; histone binding; ligand-dependent nuclear receptor transcription coactivator activity; androgen receptor binding; calcium channel regulator activity; calcium-dependent protein kinase C activity; histone kinase activity (H3-T6 specific); protein kinase C activity; protein kinase C binding; protein serine kinase activity; protein serine/threonine kinase activity; protein threonine kinase activity

References:
PMID 3755548, PMID 3045562